# Eriodictyol chalcone <=> Eriodictyol
KEGG reaction R07991

## Equation
Eriodictyol chalcone <=> Eriodictyol

## Compounds
  Eriodictyol (C05631, C15H12O6)
  Eriodictyol chalcone (C15525, C15H12O6)

## Substrate-product pairs
  Eriodictyol / Eriodictyol chalcone (RC00718)

## Pathways
  Flavonoid biosynthesis (map00941)
  Metabolic pathways (map01100)
